Organism: Homo sapiens
Source: CORUM
Cell line: FaDu cells
Purification: cosedimentation through density gradient
Reference: PMID 19136966

Subunits (4):
- CTNNB1 (catenin beta 1): Catenin beta-1
- EPCAM (epithelial cell adhesion molecule): Epithelial cell adhesion molecule
- FHL2 (four and a half LIM domains 2): Four and a half LIM domains protein 2
- LEF1 (lymphoid enhancer binding factor 1): Lymphoid enhancer-binding factor 1

Complex: CTNNB1-EPCAM-FHL2-LEF1 complex
EpCAM as a mitogenic signal transducer involves shedding of its ectodomain EpEX and nuclear translocation of its intracellular domain EpICD. Endogenous EpICD was detected in the nuclear CTNNB1-EPCAM-FHL2-LEF1 complex with a native molecular size of 650 K.
Functions: nucleus; regulation of DNA-templated transcription; signal transduction
Disease: In patients, EpICD was found in nuclei of colon carcinoma but not of normal tissue.
